a (4S,3R)-3-hydroxy-4-methylhexanoyl-[acp] (cpd48510) in ModelSEED biochemistry

formula C21H38N3O10PR2S, charge 0; SMILES *[NH2+][C@@H](COP(=O)([O-])OCC(C)(C)[C@@H](O)C(=O)NCCC(=O)NCCSC(=O)C[C@H](O)[C@@H](C)CC)C(*)=O

Synonyms: a (4S,3R)-3-hydroxy-4-methylhexanoyl-[acyl-carrier-protein]

MetaCyc 4-Methyl-3-Hydroxyhexanoyl-ACP

Consumed in:
- a (4S,3R)-3-hydroxy-4-methylhexanoyl-[acp] <=> H2O + a (2E,4S)-4-methylhex-2-enoyl-[acp] (rxn57519)
- NADP + a (4S,3R)-3-hydroxy-4-methylhexanoyl-[acp] <=> NADPH + H+ + a (4S)-4-methyl-3-oxohhexanoyl-[acp] (rxn58135)